Ligand: RIPK3 inhibitor 42
Type: synthetic organic

Targets:
1. receptor interacting serine/threonine kinase 1 [RIPK1] (inhibitor, inhibition; pKd 5.3; human; PMID 31095385)
2. receptor interacting serine/threonine kinase 3 [RIPK3] (inhibitor, inhibition, selective; pKd 7.1; human; PMID 31095385)